Pathway: pyridoxine 5'-phosphate biosynthesis
Organism: Crocosphaera subtropica (strain ATCC 51142 / BH68) (Cyanothece sp. (strain ATCC 51142))

Class: Cofactor biosynthesis

Sub-pathway: pyridoxine 5'-phosphate from D-erythrose 4-phosphate
Step 5 of 5: Pyridoxine 5'-phosphate synthase, gene pdxJ (cce_3300), UniProt B1WY64, EC 2.6.99.2
  3-amino-2-oxopropyl phosphate + 1-deoxy-D-xylulose 5-phosphate = pyridoxine 5'-phosphate + phosphate + 2 H2O + H(+) [RHEA:15265]
  Location: Cytoplasm
  Function: Catalyzes the complicated ring closure reaction between the two acyclic compounds 1-deoxy-D-xylulose-5-phosphate (DXP) and 3-amino-2-oxopropyl phosphate (1-amino-acetone-3-phosphate or AAP) to form pyridoxine 5'-phosphate (PNP) and inorganic phosphate.
  Evidence for the pathway: by sequence model
